Olfr1378 (MGI:MGI:3031212)
Organism: Mus musculus
Type: Gene Ontology causal activity model

Annotated activities:
- Or1ad6 acts causally upstream of or within sensory perception of smell [PMID 14611657]
- Or1ad6 acts causally upstream of or within G protein-coupled receptor signaling pathway [PMID 14611657]
- Or1ad6 has olfactory receptor activity [PMID 14611657]
Other statements:
- Or1ad6 (located in membrane) [PMID 14611657]